ATP2C1: innate immunity interactions
Curated in InnateDB. Organism: Homo sapiens.

ADRB2 physically associates with ATP2C1 (physical association). affinity chromatography technology, epithelial cell, embryonic kidney cell line, PMID 23798571